Causal activity model. Organism: Danio rerio.

1. activity of ids [mutant phenotype: PMID 33096603]
   is causally upstream of or within embryonic cranial skeleton morphogenesis [mutant phenotype: PMID 33096603]

Gene products: ids

Model: Embryonic cranial skeleton morphogenesis enabled by ids Drer